# LAS seventeen-binding protein 5
KEGG ortholog K20524
Symbol: LSB5

[Functional classification]
  KEGG Orthology (KO) > Brite Hierarchies > Protein families: genetic information processing > Membrane trafficking
  Membrane trafficking > Others > Actin-binding proteins > Nucleation-promoting factors (NPFs)

[Genes in model organisms]
  Saccharomyces cerevisiae (budding yeast): LSB5
  Schizosaccharomyces pombe (fission yeast): lsb5

[References]
  Dewar H et al. Novel proteins linking the actin cytoskeleton to the endocytic machinery in Saccharomyces cerevisiae. Mol Biol Cell 13:3646-61 (2002) PMID:12388763
